Category: Small pre-B cells
Organism: Homo sapiens
Source: CellTypist, cell subtype

Members (9):
ANKRD34B, CD24, CD79B, IGHV7-4-1, IGLL5, MME, PRDM16, SYCP1, TRAV24